ZNF75A (Homo sapiens): relations recorded in Comparative Toxicogenomics Database
Gene-to-gene relations here were derived automatically, often by joining two papers through a shared chemical. They need not mean that one gene acts on the other.

ZNF75A has its state changed by AQP7 [PMID 11972053, 32406909]; AQP9 [PMID 11972053, 19341753, 32406909]; AS3MT [PMID 28537708, 32406909]; CTSL [PMID 23968587, 32406909]; GSTO1 [PMID 16930657, 32406909]; PNP [PMID 12928150, 19248796, 32406909]; SLCO1B1 [PMID 16479312, 32406909].
ZNF75A is affected by Aflatoxin B2 alpha [PMID 30157460]; CGP 52608 [PMID 28238834]; Lactic Acid [PMID 30851411]; N(alpha)-methyl-L-tryptophan [PMID 31054353]; Zinc deficiency [PMID 18593933]; arsenite(3-) [PMID 32406909]; benzo[a]pyrene [PMID 27901495]; ethyl methanesulfonate [PMID 23649840]; formaldehyde [PMID 23649840]; iron dichloride [PMID 35984750]; methyl methanesulfonate [PMID 23649840]; ozone [PMID 35430440]; quercetin [PMID 21632981]; sodium arsenite [PMID 34032870]; tris(2-butoxyethyl) phosphate [PMID 29024780]; valproic acid [PMID 23179753, 25979313].
ZNF75A is in a complex with G3BP1; RORA.